Organism: Venezuelan equine encephalitis virus (strain 3880)
EC: 2.1.1.-, 2.7.7.-, 3.4.22.-, 3.6.1.15, 3.6.1.74, 3.6.4.13, 3.2.2.-, 2.7.7.19, 2.7.7.48
Specific function: Inactive precursor of the viral replicase, which is activated by cleavages carried out by the viral protease nsP2.The early replication complex formed by the polyprotein P123 and nsP4 synthesizes the minus-strand RNAs (antigenome) (By similarity). Polyprotein P123 is a short-lived polyprotein that accumulates during early stage of infection (Probable). As soon P123 is cleaved into mature proteins, the plus-strand RNAs synthesis begins (By similarity).The early replication complex formed by the polyprotein P123' and nsP4 synthesizes minus-strand RNAs (antigenome) (Probable). Polyprotein P123' is a short-lived polyprotein that accumulates during early stage of infection (Probable). As soon P123' is cleaved into mature proteins, the plus-strand RNAs synthesis begins (Probable).Cytoplasmic capping enzyme that catalyzes two virus-specific reactions: methyltransferase and nsP1 guanylyltransferase (By similarity). mRNA-capping is necessary since all viral RNAs are synthesized in the cytoplasm, and host capping enzymes are restricted to the nucleus (Probable). The enzymatic reaction involves a covalent link between 7-methyl-GMP and nsP1, whereas eukaryotic capping enzymes form a covalent complex only with GMP (Probable). NsP1 capping consists in the following reactions: GTP is first methylated into 7-methyl-GMP and then is covalently linked to nsP1 to form the m7GMp-nsP1 complex from which 7-methyl-GMP complex is transferred to the mRNA to create the cap structure (By similarity). NsP1 is also needed for the initiation of the minus-strand RNAs synthesis (By similarity). Probably serves as a membrane anchor for the replication complex composed of nsP1-nsP4 (By similarity). Nsp1 is needed for the initiation of the minus-strand RNAs synthesis (By similarity). Palmitoylated nsP1 is remodeling host cell cytoskeleton, and induces filopodium-like structure formation at the surface of the host cell (By similarity).Multifunctional protein whose N-terminus is part of the RNA polymerase complex and displays NTPase, RNA triphosphatase and helicase activities (By similarity). NTPase and RNA triphosphatase are involved in viral RNA capping and helicase keeps a check on the dsRNA replication intermediates (By similarity). The C-terminus harbors a protease that specifically cleaves the polyproteins and releases the mature proteins (By similarity). Required for the shutoff of minus-strand RNAs synthesis (By similarity). Inhibits host translation to ensure maximal viral gene expression and evade host immune response (By similarity).Seems to be essential for minus-strand RNAs and subgenomic 26S mRNAs synthesis (By similarity). Displays mono-ADP-ribosylhydrolase activity (By similarity). ADP-ribosylation is a post-translational modification that controls various processes of the host cell and the virus probably needs to revert it for optimal viral replication (By similarity). Binds proteins of FXR family and sequesters them into the viral RNA replication complexes thereby inhibiting the formation of host stress granules on viral mRNAs (By similarity). The nsp3-FXR complexes bind viral RNAs and probably orchestrate the assembly of viral replication complexes, thanks to the ability of FXR family members to self-assemble and bind DNA (By similarity).Seems to be essential for minus-strand RNAs and subgenomic 26S mRNAs synthesis (By similarity). Displays mono-ADP-ribosylhydrolase activity (Probable). ADP-ribosylation is a post-translational modification that controls various processes of the host cell and the virus probably needs to revert it for optimal viral replication (Probable). Binds proteins of FXR family and sequesters them into the viral RNA replication complexes thereby inhibiting the formation of host stress granules on viral mRNAs (Probable). The nsp3'-FXR complexes bind viral RNAs and probably orchestrate the assembly of viral replication complexes, thanks to the ability of FXR family members to self-assemble and bind DNA (Probable).RNA dependent RNA polymerase (By similarity). Replicates genomic and antigenomic RNA by recognizing replications specific signals. The early replication complex formed by the polyprotein P123 and nsP4 synthesizes minus-strand RNAs (By similarity). The late replication complex composed of fully processed nsP1-nsP4 is responsible for the production of genomic and subgenomic plus-strand RNAs (By similarity).
Domains: A1pp; (PF01661), RdRP_2 (PF00978), Viral_helicase1 (PF01443), Vmethyltransf (PF01660), Peptidase_C9 (PF01707)

## Gene Ontology
Biological process: 7-methylguanosine mRNA capping; viral RNA genome replication; suppression by virus of host RNA polymerase II activity; transcription, DNA-dependent
Cellular component: host cell plasma membrane; host cell nucleus; host cell filopodium; host cell cytoplasmic vesicle membrane; membrane
Molecular function: mRNA methyltransferase activity; metal ion binding; ATP binding; GTP binding; RNA binding; polynucleotide adenylyltransferase activity; cysteine-type peptidase activity; RNA helicase activity; nucleoside-triphosphatase activity; RNA-directed RNA polymerase activity; polynucleotide 5'-phosphatase activity

## References
PMID 1448915

Protein: Polyprotein P1234 (UniProt P36327, HMDBP12376); also called P1234, Non-structural polyprotein